MNXR135644: R07861

Reaction: AH2 + (9Z,12Z,15Z)-octadecatrienoate + O2 = A + (6Z,9Z,12Z,15Z)-octadecatetraenoate + 2 H2O
Not balanced or not checked.
EC numbers: 1.14.19.-

The same reaction in each source database:
- ModelSEED rxn07651 (R07861): O2 + Linolenate + AH2 = 2 H2O + A + Stearidonic acid
